Text mining of the figure suggests these Homo sapiens genes: TPMT, GPT, GMPS, TG

Caption: Simplified metabolism of thiopurines in a target cell. Bold lines represent the purine salvage pathway in which the pharmacologically active end‐metabolites (6‐thioguanine nucleotides (6‐TGN) are formed and dotted lines represent the competing pathways. The 6‐TGNs consist of 6‐thioguanine monophosphate (6‐TGMP), 6‐thioguanine diphosphate (6‐TGDP) and 6‐thioguanine triphosphate (6‐TGTP). The 6‐TGTP nucleotides target Rac1 and induce T‐cell apoptosis. AZA: azathioprine; MP: mercaptopurine; TPMT: thiopurine S‐methyltransferase; 6‐MMP: 6‐methylmercaptopurine; 6‐MMPR: 6‐methylmercaptopurine ribonucleotides; HGPRT: hypoxanthine‐guanine phosphoribosyltransferase; IMPDH: inosine monophosphate dehydrogenase; GMPS: guanosine monophosphate synthetase; TG: tioguanine; 6‐MTG: 6‐methylthioguanine
Paper: Sustained effectiveness, safety and therapeutic drug monitoring of tioguanine in a cohort of 274 IBD patients intolerant for conventional therapies. Melek Simsek, et al. Aliment Pharmacol Ther. 2019 Jul;50(1):54-65. PMC6618772, Figure 1
Pathway figure: Simplified metabolism of thiopurines in a target cell
